Left side:
- a 1-O-(1Z-alkenyl)-sn-glycero-3-phosphoethanolamine [1-(Z)-alk-1-enyl-sn-glycero-3-phosphoethanolamine zwitterion] (outside): CHEBI:77288; formula C7H15NO6PR, charge 0; SMILES */C=C\OC[C@@H](O)COP(=O)([O-])OCC[NH3+]
- H(+) [hydron] (outside): CHEBI:15378; formula H, charge 1; SMILES [H+]
Right side:
- a 1-O-(1Z-alkenyl)-sn-glycero-3-phosphoethanolamine [1-(Z)-alk-1-enyl-sn-glycero-3-phosphoethanolamine zwitterion] (inside): CHEBI:77288; formula C7H15NO6PR, charge 0; SMILES */C=C\OC[C@@H](O)COP(=O)([O-])OCC[NH3+]
- H(+) [hydron] (inside): CHEBI:15378; formula H, charge 1; SMILES [H+]
Reaction SMILES (left to right): */C=C\OC[C@@H](O)COP(=O)([O-])OCC[NH3+].[H+]>>*/C=C\OC[C@@H](O)COP(=O)([O-])OCC[NH3+].[H+]
Status: approved, transport across a membrane, chemically balanced.

Enzymes curated in Swiss-Prot (7 proteins, 7 organisms):
- Homo sapiens (Human): SPNS1, Protein spinster homolog 1 (Q9H2V7; experimental; PMID:36161949)
- Mus musculus (Mouse): Spns1, Protein spinster homolog 1 (Q8R0G7; experimental; PMID:36161949)
- Bos taurus (Bovine): SPNS1, Protein spinster homolog 1 (Q08DX7; by similarity)
- Danio rerio (Zebrafish) (Brachydanio rerio): spns1, Protein spinster homolog 1 (Q7ZU13; by similarity)
- Rattus norvegicus (Rat): Spns1, Protein spinster homolog 1 (Q2YDU8; by similarity)
- Xenopus laevis (African clawed frog): spns1, Protein spinster homolog 1 (Q5XGK0; by similarity)
- Xenopus tropicalis (Western clawed frog) (Silurana tropicalis): spns1, Protein spinster homolog 1 (A8WGF7; by similarity)

Literature: PMID:36161949

These participants make up RHEA:74455: a 1-O-(1Z-alkenyl)-sn-glycero-3-phosphoethanolamine(out) + H(+)(out) = a 1-O-(1Z-alkenyl)-sn-glycero-3-phosphoethanolamine(in) + H(+)(in)
General form of 1 reaction(s):
- 1-O-(1Z-hexadecenyl)-sn-glycero-3-phosphoethanolamine(out) + H(+)(out) = 1-O-(1Z-hexadecenyl)-sn-glycero-3-phosphoethanolamine(in) + H(+)(in) (RHEA:74459)
